Pathway figure: Anti-cancer mechanisms of Sweroside
Paper: Sweroside: unveiling broad therapeutic potential—from mechanistic insights to clinical potential. Liu Peng, et al. Front Pharmacol. 2025;16(NA). PMC12339515, F5
Candidate Homo sapiens genes, from OCR of the figure and alias matching: CD44, PCK1, CCND1, CTNNB1, BAX

Caption: Anti-cancer mechanisms of Sweroside. It modulates the Akt/Erk1/2, JNK/p38 MAPK, and Wnt/β-catenin signaling pathways, regulates the cell cycle, and inhibits cancer cell proliferation and migration. Furthermore, it promotes apoptosis, contributing to its anti-cancer efficacy
